# T-box(Ile) regulon

Organism: Macrococcus caseolyticus JCSC5402
Source: RegPrecise 3
Regulator type: RNA regulatory element
Size: 1 genes in 1 operons
Method: comparative genomics reconstruction; positions are relative to the first gene's start codon

Regulated operons:
- ileS. Element: TATATGTAGAACCGG... at -207 (score 50.4). Genes: ileS (MCCL_0764): Isoleucyl-tRNA synthetase (EC 6.1.1.5).

Biological process: Amino acid metabolism
Effector: Ile-tRNA
Regulator family: RF00230
Regulog: T-box(Ile) - Staphylococcaceae
